Tocainide hydrochloride (USP)
KEGG drug D02088
Also called: Tonocard (TN)

Properties:
- Formula: C11H16N2O. HCl
- Exact mass: 228.1029
- Mol weight: 228.72

Efficacy:
- Antiarrhythmic, Sodium channel blocker

Targets:
- SCN1A
- SCN2A
- SCN3A
- SCN4A
- SCN5A
- SCN8A
- SCN9A
- SCN10A
- SCN11A

Pathways of the targets:
- Adrenergic signaling in cardiomyocytes (hsa04261)
- Dopaminergic synapse (hsa04728)

Class:
- Cardiovascular agent
- DG01653  Antiarrhythmics
- DG01652  Class I antiarrhythmic agent
- DG01651  Class Ib antiarrhythmic agent

Classification:
- Anatomical Therapeutic Chemical (ATC) classification > C CARDIOVASCULAR SYSTEM > C01 CARDIAC THERAPY > C01B ANTIARRHYTHMICS, CLASS I AND III > C01BB Antiarrhythmics, class Ib > C01BB03 Tocainide
- Drug groups > Cardiovascular agent > DG01653  Antiarrhythmics > DG01652  Class I antiarrhythmic agent > DG01651  Class Ib antiarrhythmic agent > DG00198  Tocainide
- Target-based classification of drugs > Ion channels > Voltage-gated ion channels > Sodium channels > SCN1A
- Target-based classification of drugs > Ion channels > Voltage-gated ion channels > Sodium channels > SCN2A
- Target-based classification of drugs > Ion channels > Voltage-gated ion channels > Sodium channels > SCN3A
- Target-based classification of drugs > Ion channels > Voltage-gated ion channels > Sodium channels > SCN4A
- Target-based classification of drugs > Ion channels > Voltage-gated ion channels > Sodium channels > SCN5A
- Target-based classification of drugs > Ion channels > Voltage-gated ion channels > Sodium channels > SCN8A
- Target-based classification of drugs > Ion channels > Voltage-gated ion channels > Sodium channels > SCN9A
- Target-based classification of drugs > Ion channels > Voltage-gated ion channels > Sodium channels > SCN10A
- Target-based classification of drugs > Ion channels > Voltage-gated ion channels > Sodium channels > SCN11A

Comment:
- ATC code: C01BB03
- Chemical structure group: DG00198

Cross-references:
- CAS: 35891-93-1
- PubChem: 7849149
- LigandBox: D02088
- NIKKAJI: J540.743E
